Pathway figure: In vitro study on role of σB protein in avian reovirus pathogenesis
Paper: PMC5929409
Possible Homo sapiens genes, matched automatically to the figure's text: S100A9, WNT3A, FGF2, FGF18, BMP2, S100A8, TLR4, ANXA2, DDR2, P2RX7, FGFR3, TGFBR2, TLR2, BMPR2, FADD, NOS2, SMAD4, SMAD6, RUNX2, ELF3, SOX9, HDAC3, HIF1A, SP7, MMP9, MMP13
